Category: Class T2 (Taste 2)
Organism: Homo sapiens
Source: GPCRdb, gpcr class

Members (25):
- TAS2R1, TAS2R10, TAS2R13, TAS2R14, TAS2R16, TAS2R19, TAS2R20, TAS2R3, TAS2R30, TAS2R31, TAS2R38, TAS2R39, TAS2R4, TAS2R40, TAS2R41, TAS2R42, TAS2R43, TAS2R45, TAS2R46, TAS2R5, TAS2R50, TAS2R60, TAS2R7, TAS2R8, TAS2R9